# ornithine carbamoyltransferase 

Organism: Escherichia coli K-12

## Subunits
Ornithine carbamoyltransferase chain F (argF, UniProt P06960), 3 copies, EC 2.1.3.3. Reversibly catalyzes the transfer of the carbamoyl group from carbamoyl phosphate (CP) to the N(epsilon) atom of ornithine (ORN) to produce L-citrulline, which is a substrate for argininosuccinate synthetase, the enzyme involved in the final step in arginine biosynthesis.
Ornithine carbamoyltransferase chain I (argI, UniProt P04391), 3 copies, EC 2.1.3.3. Reversibly catalyzes the transfer of the carbamoyl group from carbamoyl phosphate (CP) to the N(epsilon) atom of ornithine (ORN) to produce L-citrulline, which is a substrate for argininosuccinate synthetase, the enzyme involved in the final step in arginine biosynthesis.

## Reactions catalysed
Ornithine + Carbamoyl phosphate => Phosphate + Hydrogen Ion + Citrulline